2-O-alpha-Mannosyl-D-glycerate Degradation (SMP0002108, PW002096)

Organism: Escherichia coli
Category: Metabolite Pathway / Metabolic

Description
2-O-α-Mannosyl-D-glycerate (MG; also named as Alpha-Mannosylglycerate) is an organic compound that will affect the osmosis in hyperthermophilic archaea and bacteria. In E.coli, 2-O-α-mannosyl-D-glycerate PTS permease (mngA) import MG into cell, and then phosphorylate MG to 2-O-(6-phospho-α-mannosyl)-D-glycerate by phosphocarrier protein HPr. 2-O-(6-phospho-α-mannosyl)-D-glycerate is converted to glyceric acid as well as mannose 6-phosphate by alpha-mannosidase mngB. Finally, glyceric acid is catalyzed to 2-Phospho-D-glyceric acid with ATP as energy source by Glycerate kinase 2.  E.coli can't use MG as osmotic stress protection, but it can use MG as a carbon source.

Reactions and transport
1. 2(α-D-Mannosyl)-D-glycerate [Periplasmic Space] + HPr - phosphorylated [Cytosol] => 2-O-(6-Phospho-α-mannosyl)-D-glycerate [Cytosol] + HPr [Cytosol]; enzyme: 2-O-α-mannosyl-D-glycerate PTS permease (mngR) in Inner Membrane
2. Water + 2-O-(6-Phospho-α-mannosyl)-D-glycerate => Mannose 6-phosphate + Glyceric acid; enzyme: Alpha-mannosidase mngB (mngB); EC 3.2.1.170
3. Glyceric acid + Adenosine triphosphate => 2-Phospho-D-glyceric acid + Adenosine diphosphate + Hydrogen Ion; enzyme: Glycerate kinase 2 (garK)

Regulation
Inhibition (-): 2-Phospho-D-glyceric acid; Gluconeogenesis from L-Malic Acid

Linked pathways
Gluconeogenesis from L-Malic Acid (SMP0000839)

Proteins
Alpha-mannosidase mngB (mngB, P54746); 2-O-α-mannosyl-D-glycerate PTS permease (mngR, P13669); Glycerate kinase 2 (garK, P23524); Phosphocarrier protein HPr (ptsH, P0AA04)

Metabolites
2(α-D-Mannosyl)-D-glycerate; 2-O-(6-Phospho-α-mannosyl)-D-glycerate; 2-Phospho-D-glyceric acid; Adenosine diphosphate; Adenosine triphosphate; Glyceric acid; Hydrogen Ion; Mannose 6-phosphate; Water

References
PMID 14645248, PMID 8905232, PMID 9278503, PMID 16738553, PMID 1705543, PMID 2457575, PMID 2411636, PMID 2960675, PMID 2548486